alpha-D-Glc-(1->2)-beta-D-Glc-(1->3)-alpha-D-GlcNAc-PP-Und (cpd47433) in ModelSEED biochemistry

formula C75H123NO22P2, charge -2, mass 1452.738; SMILES CC(=O)N[C@H]1[C@@H](OP(=O)([O-])OP(=O)([O-])OC/C=C(/C)CC/C=C(/C)CC/C=C(/C)CC/C=C(/C)CC/C=C(/C)CC/C=C(/C)CC/C=C(/C)CC/C=C(/C)CC/C=C(\C)CC/C=C(\C)CCC=C(C)C)O[C@H](CO)[C@@H](O)[C@@H]1O[C@@H]1O[C@H](CO)[C@@H](O)[C@H](O)[C@H]1O[C@H]1O[C@H](CO)[C@@H](O)[C@H](O)[C@H]1O; InChIKey MCHXEAJGYJVKIO-XBWDCIJPSA-L

Synonyms: alpha-D-glucopyranosyl-(1->2)-beta-D-glucopyranosyl-(1->3)-N-acetyl-alpha-D-glucosaminyl-diphospho-ditrans,octacis-undecaprenol

MetaCyc CPD-24120

Formed in:
- UDP-glucose + beta-D-Glc-(1->3)-alpha-D-GlcNAc-diphospho-ditrans,octacis-undecaprenol <=> UDP + H+ + alpha-D-Glc-(1->2)-beta-D-Glc-(1->3)-alpha-D-GlcNAc-PP-Und (rxn57427)
Consumed in:
- UDP-N-acetylglucosamine + alpha-D-Glc-(1->2)-beta-D-Glc-(1->3)-alpha-D-GlcNAc-PP-Und <=> H+ + UMP + alpha-D-GlcNAc-(1->P->6)-alpha-D-Glc-(1->2)-beta-D-Glc-(1->3)-alpha-D-GlcNAc-PP-Und (rxn59211)